Proposed model of OGP(10-14) differentiation signalling
The small peptide OGP(10-14) reduces proliferation and induces differentiation of TPO-primed M07-e cells through RhoA/TGFβ1/SFK pathway. Barbara Battolla, et al. Med Sci Monit. 2011;17(1):SC1-SC5. PMC3524689, F2

Proposed model of OGP(10-14) differentiation signalling. (A) Control cells: TPO induces M07-e cells proliferation by SFK activation and RhoA inhibition. (B) OGP(10-14)-treated cells: the pentapeptide induces cell differentiation by activating RhoA and preventing SFKs activation through a down-modulation of Mpl induced by an increase of TGFβ1.

Candidate Homo sapiens genes, from OCR of the figure and alias matching: TPO, MPL, MPI, RHOA, TGFB1
